# CCNT1 (cyclin T1)

Organism: Homo sapiens
Source: PhosphoSitePlus regulatory sites

Modified sites with a known effect (5):
- K380 acetylation: ISQKQNSkSVPSAKV | function: molecular association, regulation; enzymatic activity, induced | process: transcription, induced | protein binding: BCDIN3 (disrupted); HEXIM1 (disrupted); BRD4 (induced) | other binding: RNA (disrupted) | note: Interaction with BRD4 disrupts interaction with HEXIM1 and 7SK snRNA; enhances CDK9/cyclin T1 transcriptional activity, disrupting HEXIM1 and BCDIN3 association | PMID 19387490; 22084242
- K386 acetylation: SKSVPSAkVSLKEYR | function: molecular association, regulation; enzymatic activity, induced | process: transcription, induced | protein binding: BCDIN3 (disrupted); HEXIM1 (disrupted); BRD4 (induced) | other binding: RNA (disrupted) | note: Interaction with BRD4 disrupts interaction with HEXIM1 and 7SK snRNA; enhances CDK9/cyclin T1 transcriptional activity, disrupting HEXIM1 and BCDIN3 association | PMID 19387490; 22084242
- K390 acetylation: PSAKVSLkEYRAKHA | function: molecular association, regulation; enzymatic activity, induced | process: transcription, induced | protein binding: BCDIN3 (disrupted); HEXIM1 (disrupted); BRD4 (induced) | other binding: RNA (disrupted) | note: enhances CDK9/cyclin T1 transcriptional activity, disrupting HEXIM1 and BCDIN3 association; Interaction with BRD4 disrupts interaction with HEXIM1 and 7SK snRNA | PMID 19387490; 19828451; 22084242
- K404 acetylation: AEELAAQkRQLENME | function: molecular association, regulation; enzymatic activity, induced | process: transcription, induced | protein binding: BCDIN3 (disrupted); HEXIM1 (disrupted); BRD4 (induced) | note: enhances CDK9/cyclin T1 transcriptional activity, disrupting HEXIM1 and BCDIN3 association | PMID 19387490; 19828451
- S564 phosphorylation: KTYSLSSsFSSSSST | function: enzymatic activity, inhibited | process: transcription, inhibited | note: inhibits the kinase activity of cyclin T1/Cdk9 complex | PMID 23977272

Protein type: Cell cycle regulation; Transcription initiation complex
UniProt: O60563
